2-deoxy-D-ribose 1-phosphate degradation in Mycobacterium leprae (strain Br4923)

Class: Carbohydrate degradation

Sub-pathway: D-glyceraldehyde 3-phosphate and acetaldehyde from 2-deoxy-alpha-D-ribose 1-phosphate
Step 2 of 2: Deoxyribose-phosphate aldolase, gene deoC (MLBr02451), UniProt B8ZT93, EC 4.1.2.4
  2-deoxy-D-ribose 5-phosphate = D-glyceraldehyde 3-phosphate + acetaldehyde [RHEA:12821]
  Location: Cytoplasm
  Function: Catalyzes a reversible aldol reaction between acetaldehyde and D-glyceraldehyde 3-phosphate to generate 2-deoxy-D-ribose 5-phosphate.
  Evidence for the pathway: by sequence model
